IAH1 (SGD:S000005652)
GO-CAM causal activity model. Organism: Saccharomyces cerevisiae S288C.

Annotated activities:
- IAH1 has hydrolase activity, acting on ester bonds [PMID 10855721]
- IAH1 acts in acetate metabolic process [PMID 10855721]
Other statements:
- IAH1 has no recorded location [GO_REF:0000015]